EC 1.7.3.1: nitroalkane oxidase (BRENDA) (part 2 of 2)

Specific activity:
- 10.6 µmol/min/mg; Fusarium oxysporum [Daubner 2002]

Expression:
- up-regulated (the enzyme expression is induced in media containing nitroethane); Fusarium oxysporum [Torres-Guzman 2021]

Source tissue:
- mycelium; Neurospora crassa [Little 1951]

Variants:
- naoA disruption accelerates growth of the naoA-disruption mutant, which can restore its phenotype and morphology as a wild-type strain by complementation of a single copy number of naoA inserted into the chromosome. The introduction of an extra copy of naoA into the wild-type strain results in delayed growth; Streptomyces ansochromogenes [Li 2008]
- C397S (the mutant shows reduced activity compared to the wild type enzyme); Fusarium oxysporum [Fitzpatrick 2017]
- C397S (the mutation results in decreases in the rate constants for removal of the substrate proton by about 5fold and decreases in the rate constant for product release of about 2fold, the mutant enzyme is less stable than the wild type enzyme); Fusarium oxysporum [Valley 2010]
- D399N (the mutation decreases the kcat/KM value for nitroethane over 2 orders of magnitude); Podospora anserina [Tormos 2010]
- D402A (site-directed mutation of the active site base, 20fold reduced catalytic efficiency with neutral nitroethane as substrate compared to the wild-type enzyme, while the wild-type enzyme prefers the neutral substrate the mutant prefers the anion substrate form, altered pH-dependence with both substrate forms compared to the wild-type enzyme); Fusarium oxysporum [Valley 2003b]
- D402E (mutation results in a decrease in the rate constant for proton abstraction of 18fold. The structure of the D402E enzyme, determined at 2.4 A resolution, shows that there is a smaller increase in the distance between Arg409 and the carboxylate at position 402. The interaction of this residue with Ser276 is perturbed); Fusarium oxysporum [Fitzpatrick 2007]
- D402E (site-directed mutagenesis, altered kinetics compared to the wild-type enzyme, mutation has no effect on the rate of reaction of the reduced enzyme with oxygen, reaction mechanism analysis); Fusarium oxysporum [Valley 2003a]
- D402E (the mutant shows severely reduced activity compared to the wild type enzyme); Fusarium oxysporum [Fitzpatrick 2017]
- D402E (the mutation results in a decrease in the rate constant for proton abstraction of 18fold. The structure of the D402E enzyme shows that there is a smaller increase in the distance between Arg409 and the carboxylate at position 402 (compared to mutant enzyme R409K), and the interaction of this residue with Ser276 is perturbed); Fusarium oxysporum [Fitzpatrick 2007]
- D402N (no detectable activity with neutral substrates. Crystallization data in complex with 1-nitrohexane or 1-nitrooctane show the presence of substrate in the binding site. The aliphatic chain of the substrate extends into a tunnel leading to the enzyme surface. The oxygens of the substrate nitro group interact both with amino acid residues and with the 2'-hydroxyl of the FAD); Fusarium oxysporum [Heroux 2009]
- D402N (site-directed mutation of the active site base, 140fold reduced catalytic efficiency with neutral nitroethane as substrate compared to the wild-type enzyme, while the wild-type enzyme prefers the neutral substrate the mutant prefers the anion substrate form, altered pH-dependence with both substrate forms compared to the wild-type enzyme); Fusarium oxysporum [Valley 2003b]
- D402N (the mutant shows reduced activity compared to the wild type enzyme); Fusarium oxysporum [Fitzpatrick 2017]
- H179D (residue is spatially adjacent to FMN, mutation results in the loss of enzyme activity); Streptomyces ansochromogenes [Li 2011]
- H179K (residue is spatially adjacent to FMN, mutation results in the loss of enzyme activity); Streptomyces ansochromogenes [Li 2011]
- H179V (residue is spatially adjacent to FMN, mutation results in the loss of enzyme activity); Streptomyces ansochromogenes [Li 2011]
- H183C (the mutant shows reduced activity compared to the wild type enzyme); Pseudomonas aeruginosa [Kim 2018]
- H183S (the mutant shows reduced activity compared to the wild type enzyme); Pseudomonas aeruginosa [Kim 2018]
- R406K (the mutation decreases the kcat/KM value for nitroethane about 64fold); Podospora anserina [Tormos 2010]
- R409K (the mutant shows severely reduced activity compared to the wild type enzyme); Fusarium oxysporum [Fitzpatrick 2017]
- R409K (the mutation results in a decrease in the rate constant for proton abstraction of 100fold. Analysis of the three-dimensional structure of the R409K enzyme shows that the critical structural change is an increase in the distance between the carboxylate of Asp402 and the positively charged nitrogen in the side chain of the residue at position 409); Fusarium oxysporum [Fitzpatrick 2007]
- R409K (the mutation results in a decrease in the rate constant for proton abstraction of 100fold. Analysis of the three-dimensional structure of the R409K enzyme, determined by X-ray crystallography to a resolution of 2.65 A, shows that the critical structural change is an increase in the distance between the carboxylate of Asp402 and the positively charged nitrogen in the side chain of the residue at position 409); Fusarium oxysporum [Fitzpatrick 2007]
- S171A (the mutant shows reduced activity compared to the wild type enzyme); Fusarium oxysporum [Fitzpatrick 2017]
- S171A (the mutation results in decreases in the rate constants for removal of the substrate proton by about 5fold and decreases in the rate constant for product release of about 2fold); Fusarium oxysporum [Valley 2010]
- S171T (the mutation results in decreases in the rate constants for removal of the substrate proton by about 5fold and decreases in the rate constant for product release of about 2fold, the mutation alters the rate constant for flavin oxidation); Fusarium oxysporum [Valley 2010]
- S171V (the mutation results in decreases in the rate constants for removal of the substrate proton by about 5fold and decreases in the rate constant for product release of about 2fold, the mutation alters the rate constant for flavin oxidation); Fusarium oxysporum [Valley 2010]
- S276A (more than 20fold decrease in catalytic efficiency); Fusarium oxysporum [Heroux 2009]
- S276A (the mutant shows severely reduced activity compared to the wild type enzyme); Fusarium oxysporum [Fitzpatrick 2017]
- S373A (the mutation decreases the kcat/KM value for nitroethane about 3fold); Podospora anserina [Tormos 2010]
- Y398F (the mutant shows reduced activity compared to the wild type enzyme); Fusarium oxysporum [Fitzpatrick 2017]
- Y398F (the mutation results in decreases in the rate constants for removal of the substrate proton by about 5fold and decreases in the rate constant for product release of about 2fold, the mutant enzyme is less stable than the wild type enzyme); Fusarium oxysporum [Valley 2010]

Subunits:
- enzyme structure analysis, overview; Fusarium oxysporum [Fitzpatrick 2005]
- x * 36700, calculated; Pseudomonas aeruginosa [Lee 2013]
- x * 37000, calculated; Streptomyces ansochromogenes [Li 2008]
- dimer (2 * 47955, MALDI-TOF mass spectrometry); Fusarium oxysporum [Gadda 1998]
- dimer (crystallization data); Streptomyces ansochromogenes [Li 2011]
- homodimer (x-ray crystallography); Pseudomonas aeruginosa [Kim 2018]
- homodimer or homotetramer; Fusarium oxysporum [Torres-Guzman 2021]
- homotetramer (x-ray crystallography); Fusarium oxysporum [Nagpal 2006]
- oligomer (enzyme forms homodimers and homotetramers with a preference for the latter); Fusarium oxysporum [Fitzpatrick 2005]
- oligomer (x * 48162, amino acid sequence calculation, enzyme forms homodimers and homotetramers with a preference for the latter); Fusarium oxysporum [Nagpal 2004]
- tetramer (4 * 47955, MALDI-TOF mass spectrometry); Fusarium oxysporum [Gadda 1998]

Molecular weight:
- 147300 Da (equilibrium sedimentation); Fusarium oxysporum [Gadda 1998]
- 185000 Da (gel filtration); Fusarium oxysporum [Torres-Guzman 2021]
- 36700 Da (x * 36700, calculated); Pseudomonas aeruginosa [Lee 2013]
- 37000 Da (x * 37000, calculated); Streptomyces ansochromogenes [Li 2008]
- 47955 Da (2 * 47955, MALDI-TOF mass spectrometry); Fusarium oxysporum [Gadda 1998]
- 47955 Da (4 * 47955, MALDI-TOF mass spectrometry); Fusarium oxysporum [Gadda 1998]
- 48162 Da (x * 48162, amino acid sequence calculation, enzyme forms homodimers and homotetramers with a preference for the latter); Fusarium oxysporum [Nagpal 2004]

pH optimum:
- pH-profile; Fusarium oxysporum [Fitzpatrick 2005]
- the pH-dependence of the reaction with the wild-type enzyme depends on the substrate form, at pH 7.4 activity with the neutral substrate increases while is decreases with the nitroethane anion; Fusarium oxysporum [Valley 2003b]
- 7; Neurospora crassa [Little 1951]
- 8 (assay at); Fusarium oxysporum [Valley 2003a, Valley 2003b, Valley 2005]

pH range:
- 6.2-7.6 (half-maximal activity at pH 6.2 and 7.6); Neurospora crassa [Little 1951]

Temperature optimum:
- 25-27 °C (assay at); Fusarium oxysporum [Valley 2004]
- 30 °C (assay at); Fusarium oxysporum [Valley 2003a, Valley 2003b, Valley 2005]

Temperature range:
- temperature-dependency analysis; Fusarium oxysporum [Fitzpatrick 2005]

pH stability:
- 11 (1 h, 0°C, full activity recovered after readjusting the solution to pH 7.0); Neurospora crassa [Little 1951]
- 5.5 (1 h, 0°C, complete loss of activity); Neurospora crassa [Little 1951]

Thermal stability:
- 100 °C (2 min, complete loss of activity); Neurospora crassa [Little 1951]
- 50 °C (10 s, 70% loss of activity); Neurospora crassa [Little 1951]

Stability:
- dialysis: stable to; Neurospora crassa [Little 1951]

Storage:
- -20°C, weeks, slow decrease of activity; Neurospora crassa [Little 1951]
- in refrigerator for several days; Neurospora crassa [Little 1951]

Crystal structure:
- crystallization data of mutant D402N in complex with 1-nitrohexane or 1-nitrooctane show the presence of substrate in the binding site. The aliphatic chain of the substrate extends into a tunnel leading to the enzyme surface. The oxygens of the substrate nitro group interact both with amino acid residues and with the 2'-hydroxyl of the FAD. The structure of wild-type enzyme trapped with cyanide during oxidation of 1-nitrohexane shows the presence of the modified flavin. A continuous hydrogen bond network connects the nitrogen of the CN-hexyl-FAD through the FAD 2'-hydroxyl to a chain of water molecules extending to the protein surface. Data for mutant S276A in complex with nitrohexane; Fusarium oxysporum [Heroux 2009]
- hanging drop vapour diffusion method; Fusarium oxysporum [Nagpal 2006]
- hexagonal rod-shaped crystals of R409K and D402E NAO were obtained using hanging drop vapor-diffusion methods; Fusarium oxysporum [Fitzpatrick 2007]
- mutant enzyme H183S in complex with nitroethane and FMN, hanging drop vapor diffusion method, using 0.2 M ammonium fluoride, 20% (w/v) polyethylene glycol 3350; Pseudomonas aeruginosa [Kim 2018]
- native and a selenomethionine-substituted enzyme, to 1.9 A resolution. Primitive orthorhombic space group P21, with unit-cell parameters a = 70.06, b = 55.43, c = 87.74 A, beta = 96.56° for native NAO and a = 69.89, b = 54.83, c = 88.20 A, beta = 95.79° for selenomethionine-substituted enzyme; Pseudomonas aeruginosa [Lee 2013]
- purified recombinant wild-type enzyme, crystallization of the native enzyme in 2 different crystal forms and of the selenomethionine-labeled enzyme in a third one, hanging drop vapour diffusion method, sodium cacodylate buffer, pH 7.5, containing spermidine hydrochloride, and PEG 4000 at varying concentrations for all 3 mixtures, crystal form 2 requires addition of 1,6-hexanediol at 8% w/v, crystal form 3 requires DTT at 10 mM, 4°C, 10-14 days, X-ray diffraction structure determinations and analysis at 3.2-2.0 A resolution or below, three-wavelength MAD data; Fusarium oxysporum [Nagpal 2004]
- vapor diffusion method, using 2.5 M magnesium sulfate, 0.1 M 2-(N-morpholino) ethanesulfonic acid buffer, pH 6.0, and 18% (v/v) glycerol; Podospora anserina [Tormos 2010]
- wild-type and mutant H179D. Enzyme consists of two domains, a TIM barrel domain bound to FMN and C-terminal domain with a alpha-alpha-alpha-beta-alpha-beta-alpha fold. It shows the typical function as nitroalkane oxidase but its structure is similar to that of 2-nitropropane dioxygenase; Streptomyces ansochromogenes [Li 2011]

Cloning:
- expressed in Escherichia coli; Fusarium oxysporum [Nagpal 2006]
- expressed in Escherichia coli BL21(DE3) cells; Podospora anserina, Pseudomonas aeruginosa [Tormos 2010, Kim 2018]
- expression in Escherichia coli; Fusarium oxysporum, Pseudomonas aeruginosa [Daubner 2002, Lee 2013]
- expression in Escherichia coli strains BL21(DE3) and methionine auxotroph B834(DE3); Fusarium oxysporum [Nagpal 2004]
- expression of wild-type and mutant enzymes; Fusarium oxysporum [Valley 2003b]
- recombinant expression of wild-type and mutant D402E enzymes; Fusarium oxysporum [Valley 2003a]

Purification:
- Ni-NTA column chromatography; Podospora anserina [Tormos 2010]
- partial; Neurospora crassa [Little 1951]
- recombinant enzyme; Fusarium oxysporum [Daubner 2002]
- recombinant enzyme from Escherichia coli; Fusarium oxysporum [Nagpal 2004]
- recombinant wild-type and mutant enzymes; Fusarium oxysporum [Valley 2003b]

Names used:
- enzyme belongs to the acyl-CoA dehydrogenase family of enzymes; Fusarium oxysporum [Fitzpatrick 2005, Valley 2003a]
- 2-npdl; Streptomyces ansochromogenes [Li 2011]
- NAO; Fusarium oxysporum, Podospora anserina, Pseudomonas aeruginosa [Fitzpatrick 2005, Valley 2003a, Valley 2003b, Valley 2004, Valley 2005, Nagpal 2006, Fitzpatrick 2007, Tormos 2010, Lee 2013, Torres-Guzman 2021, Fitzpatrick 2017, Kim 2018]
- NaoA; Streptomyces ansochromogenes [Li 2008]
- nitroalkane oxidase; Fusarium oxysporum [Nagpal 2006, Fitzpatrick 2007]
- nitroalkane-oxidizing enzyme; Geobacillus thermodenitrificans [Zhang 2021]
- nitroethane oxidase; Fusarium oxysporum [Valley 2010]
- NOE; Geobacillus thermodenitrificans [Zhang 2021]
- PA4202; Pseudomonas aeruginosa [Kim 2018]

References:
[Little 1951] Little, H.N. Oxidation of nitroethane by extracts from Neurospora (1951), J. Biol. Chem., 193, 347-358.
[Gadda 1998] Gadda, G.; Fitzpatrick, P.F. Biochemical and physical characterization of the active FAD-containing form of nitroalkane oxidase from Fusarium oxysporum (1998), Biochemistry, 37, 6154-6164.
[Daubner 2002] Daubner, S.C.; Gadda, G.; Valley, M.P.; Fitzpatrick, P.F. Cloning of nitroalkane oxidase from Fusarium oxysporum identifies a new member of the acyl-CoA dehydrogenase superfamily (2002), Proc. Natl. Acad. Sci. USA, 99, 2702-2707.
[Nagpal 2004] Nagpal, A.; Valley, M.P.; Fitzpatrick, P.F.; Orville, A.M. Crystallization and preliminary analysis of active nitroalkane oxidase in three crystal forms (2004), Acta Crystallogr. Sect. D, 60, 1456-1460.
[Fitzpatrick 2005] Fitzpatrick, P.F.; Orville, A.M.; Nagpal, A.; Valley, M.P. Nitroalkane oxidase, a carbanion-forming flavoprotein homologous to acyl-CoA dehydrogenase (2005), Arch. Biochem. Biophys., 433, 157-165.
[Valley 2003a] Valley, M.P.; Fitzpatrick, P.F. Reductive half-reaction of nitroalkane oxidase: effect of mutation of the active site apartate to glutamate (2003), Biochemistry, 42, 5850-5856.
[Valley 2003b] Valley, M.P.; Fitzpatrick, P.F. Inactivation of nitroalkane oxidase upon mutation of the active site base and rescue with a deprotonated substrate (2003), J. Am. Chem. Soc., 125, 8738-8739.
[Valley 2004] Valley, M.P.; Fitzpatrick, P.F. Comparison of enzymatic and nonenzymatic nitroethane anion formation: thermodynamics and contribution of tunneling (2004), J. Am. Chem. Soc., 126, 6244-6245.
[Valley 2005] Valley, M.P.; Tichy, S.E.; Fitzpatrick, P.F. Establishing the kinetic competency of the cationic imine intermediate in nitroalkane oxidase (2005), J. Am. Chem. Soc., 127, 2062-2066.
[Nagpal 2006] Nagpal, A.; Valley, M.P.; Fitzpatrick, P.F.; Orville, A.M. Crystal structures of nitroalkane oxidase: insights into the reaction mechanism from a covalent complex of the flavoenzyme trapped during turnover (2006), Biochemistry, 45, 1138-1150.
[Fitzpatrick 2007] Fitzpatrick, P.F.; Bozinovski, D.M.; Heroux, A.; Shaw, P.G.; Valley, M.P.; Orville, A.M. Mechanistic and structural analyses of the roles of Arg409 and Asp402 in the reaction of the flavoprotein nitroalkane oxidase (2007), Biochemistry, 46, 13800-13808.
[Heroux 2009] Heroux, A.; Bozinovski, D.M.; Valley, M.P.; Fitzpatrick, P.F.; Orville, A.M. Crystal structures of intermediates in the nitroalkane oxidase reaction (2009), Biochemistry, 48, 3407-3416.
[Li 2008] Li, Y.; Zhang, J.; Tan, H. Identification of a nitroalkane oxidase gene: naoA related to the growth of Streptomyces ansochromogenes (2008), Curr. Microbiol., 57, 588-592.
[Tormos 2010] Tormos, J.R.; Taylor, A.B.; Daubner, S.C.; Hart, P.J.; Fitzpatrick, P.F. Identification of a hypothetical protein from Podospora anserina as a nitroalkane oxidase (2010), Biochemistry, 49, 5035-5041.
[Valley 2010] Valley, M.P.; Fenny, N.S.; Ali, S.R.; Fitzpatrick, P.F. Characterization of active site residues of nitroalkane oxidase (2010), Bioorg. Chem., 38, 115-119.
[Lee 2013] Lee, J.H.; Park, A.K.; Oh, J.S.; Lee, K.S.; Chi, Y.M. Expression, purification and preliminary X-ray crystallographic analysis of nitroalkane oxidase (NAO) from Pseudomonas aeruginosa (2013), Acta Crystallogr. Sect. F, 69, 888-890.
[Li 2011] Li, Y.; Gao, Z.; Hou, H.; Li, L.; Zhang, J.; Yang, H.; Dong, Y.; Tan, H. Crystal structure and site-directed mutagenesis of a nitroalkane oxidase from Streptomyces ansochromogenes (2011), Biochem. Biophys. Res. Commun., 405, 344-348.
[Torres-Guzman 2021] Torres-Guzman, J.; Padilla-Guerrero, I.; Cervantes-Quintero, K.; Martinez-Vazquez, A.; Ibarra-Guzman, M.; Gonzalez-Hernandez, G. Peculiarities of nitronate monooxygenases and perspectives for in vivo and in vitro applications (2021), Appl. Microbiol. Biotechnol., 105, 8019-8032 .
[Fitzpatrick 2017] Fitzpatrick, P.F. Nitroalkane oxidase Structure and mechanism (2017), Arch. Biochem. Biophys., 632, 41-46 .
[Kim 2018] Kim, D.W.; Lee, K.S.; Chi, Y.M. Crystal structure of hypothetical protein PA4202 from Pseudomonas aeruginosa PAO1 in complex with nitroethane as a nitroalkane substrate (2018), Biochem. Biophys. Res. Commun., 503, 330-337 .
[Zhang 2021] Zhang, B.; Sun, L.; Song, X.; Huang, D.; Li, M.; Peng, C.; Wang, W. Genetically engineered thermotolerant facultative anaerobes for high-efficient degradation of multiple hazardous nitroalkanes (2021), J. Hazard. Mater., 405, 124253 .